platelet-activating factor acetyltransferase
Rhea reaction RHEA:11048

Enzyme classification: EC 2.3.1.149, platelet-activating factor acetyltransferase
Equation: a 1-organyl-2-lyso-sn-glycero-3-phospholipid + a 1-O-alkyl-2-acetyl-sn-glycero-3-phosphocholine = a 1-organyl-2-acetyl-sn-glycero-3-phospholipid + a 1-O-alkyl-sn-glycero-3-phosphocholine
Left side:
- a 1-organyl-2-lyso-sn-glycero-3-phospholipid [1-organyl-2-lyso-sn-glycero-3-phospholipid(1−)]: CHEBI:76590; formula C3H6O6PR2, charge -1; SMILES [1*]OC[C@@H](O)COP(=O)([O-])O[2*]
- a 1-O-alkyl-2-acetyl-sn-glycero-3-phosphocholine [2-acetyl-1-alkyl-sn-glycero-3-phosphocholine]: CHEBI:36707; formula C10H21NO7PR, charge 0; SMILES *OC[C@H](COP(=O)([O-])OCC[N+](C)(C)C)OC(C)=O
Right side:
- a 1-organyl-2-acetyl-sn-glycero-3-phospholipid [1-organyl-2-acetyl-sn-glycero-3-phospholipid(1−)]: CHEBI:685; formula C5H8O7PR2, charge -1; SMILES [1*]OC[C@H](COP(=O)([O-])O[2*])OC(C)=O
- a 1-O-alkyl-sn-glycero-3-phosphocholine [1-alkyl-sn-glycero-3-phosphocholine]: CHEBI:30909; formula C8H19NO6PR, charge 0; SMILES *OC[C@@H](O)COP(=O)([O-])OCC[N+](C)(C)C
Reaction SMILES (left to right): [1*]OC[C@@H](O)COP(=O)([O-])O[2*].*OC[C@H](COP(=O)([O-])OCC[N+](C)(C)C)OC(C)=O>>[1*]OC[C@H](COP(=O)([O-])O[2*])OC(C)=O.*OC[C@@H](O)COP(=O)([O-])OCC[N+](C)(C)C
Status: approved, chemically balanced.
Gene Ontology function: GO:0047179 platelet-activating factor acetyltransferase activity
Cross-references: MetaCyc 2.3.1.149-RXN; KEGG R04722
General form of 1 reaction(s):
- 1-O-hexadecyl-2-acetyl-sn-glycero-3-phosphocholine + a 1-O-(1Z-alkenyl)-sn-glycero-3-phosphoethanolamine = 1-O-(1Z-alkenyl)-2-acetyl-sn-glycero-3-phosphoethanolamine + 1-O-hexadecyl-sn-glycero-3-phosphocholine (RHEA:41396)

Enzymes curated in Swiss-Prot (4 proteins, 4 organisms):
- Rattus norvegicus (Rat): Pafah2, Platelet-activating factor acetylhydrolase 2, cytoplasmic (P83006; physiological direction left-to-right; experimental; PMID:10085103)
- Bos taurus (Bovine): PAFAH2, Platelet-activating factor acetylhydrolase 2, cytoplasmic (P79106; physiological direction left-to-right; by similarity)
- Homo sapiens (Human): PAFAH2, Platelet-activating factor acetylhydrolase 2, cytoplasmic (Q99487; physiological direction left-to-right; by similarity)
- Mus musculus (Mouse): Pafah2, Platelet-activating factor acetylhydrolase 2, cytoplasmic (Q8VDG7; physiological direction left-to-right; by similarity)

Literature: PMID:1400315
